Microarray data for the genes in the pathway coined from the central genes in the KEGG pathways ‘insulin signaling pathway’ and ‘adipocytokine signaling pathway’
Effect of Dietary Calcium and Dairy Proteins on the Adipose Tissue Gene Expression Profile in Diet-Induced Obesity. Taru K. Pilvi, et al. J Nutrigenet Nutrigenomics. 2008 Aug;1(5):240-251. PMC2790753, F1

Microarray data for the genes in the pathway coined from the central genes in the KEGG pathways ‘insulin signaling pathway’ and ‘adipocytokine signaling pathway’. The figure is modified from the pathway presented in KEGG [51] . Genes with no microarray data are shown in italics. Abstractions are presented with rounded grey shapes. ∗Genes with a ±1.2-fold change in between groups.

Automatic matches of the figure's words to Homo sapiens gene names (unchecked): CD36, ADRB3, IKBKB, IKBKG, NFKBIA, NFKBIB, TRADD, TNFRSF1A, TRAF2, TNF, TNFRSF1B, ACSL1, ACSL4, RELA, AKT1, AKT2, ACSL5, SREBF1, PRKAG1, PRKAG2, SOCS3, FASN, PFKL, PFKP, CPT1A, CPT2, JAK1, STAT3, JAK2, LEP, LEPR, PGC, PCK1, CBL, FOXO1, PPARG, RXRA, RXRB, PPP1R3C, ADIPOR1, ADIPOR2, FLOT1, EXOC7, SLC2A4, FLOT2
